IL2RA: pathway-derived functional interactions
Reactome functional interaction network. Organism: Homo sapiens.

IL2RA acts on [activation, catalysis] HRAS, KRAS, NRAS.
IL2RA acts on [activation, same complex, shared input] PIK3CA, PIK3R1.
IL2RA acts on [activation, same reaction] MAP2K1, MAP2K2, MAPK14.
IL2RA acts on [activation] AKT1, IKZF3, MAPK11, MAPK8, MAPK9, PRKCE, PRKCZ, SGMS1, SMPD1, UGCG.
IL2RA acts on [catalysis, same complex, shared input] IRS1, IRS2, PIK3CB, SHC1, SOS1.
IL2RA acts on [catalysis] SLA2, SOS2.
IL2RA acts on and is acted on by [activation, expression control, same complex, shared input] STAT5A, STAT5B.
IL2RA acts on and is acted on by [activation, expression control] STAT1, STAT3.
IL2RA acts on and is acted on by [activation] RHOA.
IL2RA acts on and is inhibited (-) by [activation, inhibition, same reaction] SOCS3.
IL2RA acts on and is inhibited (-) by [activation, inhibition] DOK2, SOCS1.
IL2RA is acted on by [activation] B2M, CD247, CD3D, CD3E, CD3G, CD8A, CD8B, HLA-A, TRAV3, TRB.
IL2RA is acted on by [expression control] NFKB1, REL, RELA, STAT4.
IL2RA is functionally linked, without direction, to [same complex, same reaction, shared input] IL12RB1, IL12RB2.
IL2RA is functionally linked, without direction, to [same complex, shared input] CXCL8, CXCR2, GAB2, GRB2, IL15, IL2, IL21, IL6ST, INPP5D, INPPL1, MAPK1, MAPK3, PIK3CD, PTK2B, PTPN11, STAM, STAM2, SYK.
IL2RA is functionally linked, without direction, to [same complex] PTPN6.
IL2RA is functionally linked, without direction, to [same reaction] IL12A, IL12B, JAK2, RAF1, TYK2.
IL2RA is inhibited by (-) [inhibition, same complex, shared input] IL2RB, IL2RG, JAK1, JAK3, LCK.
IL2RA is inhibited by (-) [inhibition] CISH, RASA1.